# Spondyloepimetaphyseal dysplasia
KEGG disease H02187
Category: Congenital malformation

Spondyloepimetaphyseal dysplasia (SEMD) is a heterogeneous group of skeletal dysplasias (dwarfing disorders) characterized by abnormal epiphyses, with varying degrees of metaphyseal irregularities, flattened vertebral bodies, and myopia.

Genes
(SEMDSTWK) COL2A1 (collagen type II alpha 1 chain)
(SEMDSH) DDRGK1 (DDRGK domain containing 1)
(SEMDFA) RSPRY1 (ring finger and SPRY domain containing 1)
(SEMDDR) UFSP2 (UFM1 specific peptidase 2)
(SEMDIST) RPL13 (ribosomal protein L13)
(SEMDK) SIK3 (SIK family kinase 3)
(SEMDAG) ACAN (aggrecan)
(SEMDG) NANS (N-acetylneuraminate synthase)
(SEMDSP) TONSL (tonsoku like, DNA repair protein)
(SEMDX) BGN (biglycan)
(SEMDM) MMP13 (matrix metallopeptidase 13)
(SEMDHL) AIFM1 (apoptosis inducing factor mitochondria associated 1)
(SEMDGC) ERI1 (exoribonuclease 1)
(SEMDLSL) CCN2 (cellular communication network factor 2)
(SEMDTSED) FAM210A (family with sequence similarity 210 member A)

Pathways
Cytoskeleton in muscle cells (hsa04820)
Integrin signaling (hsa04518)

Networks
Cytoskeleton in muscle cells (nt06539)
Integrin signaling (nt06548)

Subgroups
SMED Strudwick type (SEMDSTWK)
SEMD Shohat type (SEMDSH)
SEMD Faden-Alkuraya type (SEMDFA)
SEMD Di Rocco type (SEMDDR)
SEMD Isidor-Toutain type (SEMDIST)
SEMD Krakow type (SEMDK)
SEMD Aggrecan type (SEMDAG)
SEMD Genevieve type (SEMDG)
SEMD Sponastrime type (SEMSP)
X-linked SEMD (SEMDX)
SEMD Pakistani type
SEMD Matrilin type
SEMD Short limb-hand type
SEMD with joint laxity type
SEMD Missouri type (SEMDM)
SEMD X-linked, with hypomyelinating leukodystrophy (SEMDHL)
SEMD Guo-Campeau type (SEMDGC)
SEMD Li-Shao-Li type (SEMDLSL)
SEMD with tracheal stenosis and ectodermal dysplasia (SEMDTSED)

Classification
Human diseases in ICD-11 classification > 20 Developmental anomalies > Multiple developmental anomalies or syndromes > LD24  Syndromes with skeletal anomalies as a major feature
Pathway-based classification of diseases > Cellular processes > nt06548  Integrin signaling
Pathway-based classification of diseases > Cellular processes > nt06539  Cytoskeleton in muscle cells

Cross-references
ICD-11: LD24.3
MeSH: D010009
OMIM: 184250 602557 616723 617974 618728 618162 612813 610442 271510 300106 602111 300232 620663 621099 621650

References
Cormier-Daire V. Spondylo-epi-metaphyseal dysplasia. Best Pract Res Clin Rheumatol 22:33-44 (2008) doi:10.1016/j.berh.2007.12.009
Tiller GE et al. Dominant mutations in the type II collagen gene, COL2A1, produce spondyloepimetaphyseal dysplasia, Strudwick type. Nat Genet 11:87-9 (1995) PMID:7550321 [SEMDSTWK]
Egunsola AT et al. Loss of DDRGK1 modulates SOX9 ubiquitination in spondyloepimetaphyseal dysplasia. J Clin Invest 127:1475-1484 (2017) PMID:28263186 [SEMDSH]
Faden M et al. Identification of a Recognizable Progressive Skeletal Dysplasia Caused by RSPRY1 Mutations. Am J Hum Genet 97:608-15 (2015) PMID:26365341 [SEMDFA]
Di Rocco M et al. Novel spondyloepimetaphyseal dysplasia due to UFSP2 gene mutation. Clin Genet 93:671-674 (2018) PMID:28892125 [SEMDDR]
Le Caignec C et al. RPL13 Variants Cause Spondyloepimetaphyseal Dysplasia with Severe Short Stature. Am J Hum Genet 105:1040-1047 (2019) PMID:31630789 [SEMDIST]
Csukasi F et al. The PTH/PTHrP-SIK3 pathway affects skeletogenesis through altered mTOR signaling. Sci Transl Med 10:eaat9356 (2018) PMID:30232230 [SEMDK]
Tompson SW et al. A recessive skeletal dysplasia, SEMD aggrecan type, results from a missense mutation affecting the C-type lectin domain of aggrecan. Am J Hum Genet 84:72-9 (2009) PMID:19110214 [SEMDAG]
van Karnebeek CD et al. NANS-mediated synthesis of sialic acid is required for brain and skeletal development. Nat Genet 48:777-84 (2016) PMID:27213289 [SEMDG]
Burrage LC et al. Bi-allelic Variants in TONSL Cause SPONASTRIME Dysplasia and a Spectrum of Skeletal Dysplasia Phenotypes. Am J Hum Genet 104:422-438 (2019) PMID:30773277 [SEMDSP]
Cho SY et al. BGN Mutations in X-Linked Spondyloepimetaphyseal Dysplasia. Am J Hum Genet 98:1243-1248 (2016) PMID:27236923 [SEMDX]
Kennedy AM et al. MMP13 mutation causes spondyloepimetaphyseal dysplasia, Missouri type (SEMD(MO). J Clin Invest 115:2832-42 (2005) PMID:16167086 [SEMDM]
Mierzewska H et al. Spondyloepimetaphyseal dysplasia with neurodegeneration associated with AIFM1 mutation - a novel phenotype of the mitochondrial disease. Clin Genet 91:30-37 (2017) PMID:27102849 [SEMDHL]
Guo L et al. Null and missense mutations of ERI1 cause a recessive phenotypic dichotomy in humans. Am J Hum Genet 110:1068-1085 (2023) PMID:37352860 [SEMDGC]
Li S et al. A monoallelic variant in CCN2 causes an autosomal dominant spondyloepimetaphyseal dysplasia with low bone mass. Bone Res 12:60 (2024) PMID:39414788 [SEMDLSL]
Sezer A et al. Biallelic Variants in MIMS1 Produce a Form of Spondyloepimetaphyseal Dysplasia With Tracheal Stenosis and Ectodermal Dysplasia (SEMDTSED). Am J Med Genet A (2026) PMID:42410297 [SEMDTSED]
